# C2y-C5a:N2x+*-*+O5a:C1x+C6a-C1b+C6a; N2x-N1b:C2y+*-*+C5a:C1y-C1c
KEGG reaction class RC01136 (atom-type changes at the reaction centre, the different atoms and the matched atoms)

[Substrate-product pairs]
- 2,3,4,5-Tetrahydrodipicolinate / N-Succinyl-2-L-amino-6-oxoheptanedioate
- 2,3,4,5-Tetrahydrodipicolinate / N-Acetyl-L-2-amino-6-oxopimelate

[Reactions]
- Succinyl-CoA + 2,3,4,5-Tetrahydrodipicolinate + H2O <=> CoA + N-Succinyl-2-L-amino-6-oxoheptanedioate (R04365)
- 2,3,4,5-Tetrahydrodipicolinate + Acetyl-CoA + H2O <=> N-Acetyl-L-2-amino-6-oxopimelate + CoA (R04364)

[Pathways]
- Monobactam biosynthesis (rn00261)
- Lysine biosynthesis (rn00300)
- Metabolic pathways (rn01100)
- Biosynthesis of secondary metabolites (rn01110)
- Microbial metabolism in diverse environments (rn01120)
- Biosynthesis of amino acids (rn01230)

[Orthologs]
- 2,3,4,5-tetrahydropyridine-2,6-dicarboxylate N-succinyltransferase [EC:2.3.1.117] (K00674)
- tetrahydrodipicolinate N-acetyltransferase [EC:2.3.1.89] (K05822)
- putative acetyltransferase [EC:2.3.1.-] (K19107)
